Possible Homo sapiens genes, matched automatically to the figure's text: CD36, PINK1, MMP1, MMP2, MMP3, MMP7, MMP8, MMP9, MMP10, MMP11, MMP12, MMP13, MMP14, MMP15, MMP16, MMP17, MMP19, MMP20, MMP21, MMP23B, MMP24, MMP25, MMP26, MMP27, MMP28, MAP1LC3A, GTF2H1, SQSTM1, KHDRBS1, NUP62, DCTN4

Caption: Schematic diagram of activation of mitophagy antagonizes high uric acid–induced hepatic lipid accumulation (created withFigdraw.com). High uric acid upregulates CD36, promoting hepatic fat accumulation. Meanwhile, it activates mitophagy via the PINK1–Parkin pathway, which antagonizes this lipid accumulation
Paper: Activation of mitophagy antagonizes high uric acid–induced hepatic lipid accumulation. Jiayu Chen, et al. J Biol Chem. 2026 Feb;302(2). PMC12805366, F8
Pathway figure: Activation of mitophagy antagonizes high uric acid–induced hepatic lipid accumulation (created withFigdraw
